10-((3-hydroxy-4-methoxybenzylidene))-9(10H)-anthracenone
Homo sapiens, Comparative Toxicogenomics Database, MeSH C476444

Effects on cell and tissue processes:
- 10-((3-hydroxy-4-methoxybenzylidene))-9(10H)-anthracenone results in increased release from viral latency, in Cell Line, Transformed (PMID 26225566)
- bryostatin 1 promotes the reaction [10-((3-hydroxy-4-methoxybenzylidene))-9(10H)-anthracenone results in increased release from viral latency], in Cell Line, Transformed (PMID 26225566)
- prostratin promotes the reaction [10-((3-hydroxy-4-methoxybenzylidene))-9(10H)-anthracenone results in increased release from viral latency], in Cell Line, Transformed (PMID 26225566)
